2,3-di-O-geranylgeranyl-sn-glyceroserine (cpd15841) in ModelSEED biochemistry

formula C46H77NO8P, charge -1, mass 802.0

BiGG dgggps

Formed in:
- L-Serine + CDP-2,3-digeranylgeranyl-sn-glycerol <=> CMP + H+ + 2,3-di-O-geranylgeranyl-sn-glyceroserine (rxn10458)
Consumed in:
- 8 NADPH + 8 H+ + 2,3-di-O-geranylgeranyl-sn-glyceroserine <=> 8 NADP + 2,3-O-phytanyl-sn-glycero-1-phosphoserine (rxn10444)